Ortholog: meckelin
KEGG ortholog K19348
Symbol: TMEM67, MKS3

## Diseases
  Meckel syndrome (H00261)
  Joubert syndrome and related disorders (H00530)
  Nephronophthisis (H00537)
  COACH syndrome (H01001)
  RHYNS syndrome (H02884)

## Functional classification
  KEGG Orthology (KO) > Brite Hierarchies > Protein families: signaling and cellular processes > Cilium and associated proteins
  Cilium and associated proteins > Primary cilia and associated proteins > MKS complex

## Genes in model organisms
  Homo sapiens (human): TMEM67
  Mus musculus (house mouse): Tmem67
  Drosophila melanogaster (fruit fly): CG15923
  Caenorhabditis elegans (nematode): mks-3
  Rattus norvegicus (rat): Tmem67
  Danio rerio (zebrafish): tmem67

## Cross-references
  GO: 0031005

## References
  Tammachote R et al. Ciliary and centrosomal defects associated with mutation and depletion of the Meckel syndrome genes MKS1 and MKS3. Hum Mol Genet 18:3311-23 (2009) PMID:19515853
